Streptozocin (part 18 of 25)
Rattus norvegicus, Comparative Toxicogenomics Database, MeSH D013311

- [Streptozocin co-treated with Dietary Fats] results in decreased hexokinase activity, in Liver (PMID 34470562)
- Streptozocin results in decreased hexokinase activity, in Liver (PMID 25641191)
- Streptozocin results in decreased hexokinase activity, in Kidney (PMID 25641191)
- Streptozocin affects hexose metabolic process, in Liver (PMID 32864810)
- [Streptozocin affects hexose metabolic process] which results in increased abundance of Hexosamines, in Liver (PMID 32864810)
- [Streptozocin affects hexose metabolic process] which results in increased abundance of Hexoses, in Liver (PMID 32864810)
- [Zinc Sulfate results in increased abundance of Zinc] inhibits the reaction [[Streptozocin affects hexose metabolic process] which results in increased abundance of Hexosamines], in Liver (PMID 32864810)
- [Zinc Sulfate results in increased abundance of Zinc] inhibits the reaction [[Streptozocin affects hexose metabolic process] which results in increased abundance of Hexoses], in Liver (PMID 32864810)
- [Dietary Fats co-treated with Streptozocin] inhibits the reaction [Ovalbumin results in increased histamine secretion], in Lung (PMID 36547818)
- Metformin promotes the reaction [[Dietary Fats co-treated with Streptozocin] inhibits the reaction [Ovalbumin results in increased histamine secretion]], in Lung (PMID 36547818)
- Butyric Acid inhibits the reaction [[Dietary Fats co-treated with Streptozocin] results in increased histone deacetylase activity], in Liver (PMID 27270450)
- [Dietary Fats co-treated with Streptozocin] results in increased histone deacetylase activity, in Liver (PMID 27270450)
- Metformin inhibits the reaction [[Dietary Fats co-treated with Streptozocin] results in increased histone deacetylase activity], in Liver (PMID 27270450)
- Streptozocin results in increased histone deacetylase activity, in Brain (PMID 37354076)
- Streptozocin results in increased histone deacetylase activity, in Cerebellum (PMID 37354076)
- esculetin inhibits the reaction [[Streptozocin co-treated with Dietary Fats] results in increased histone H2B conserved C-terminal lysine ubiquitination], in Aorta, Thoracic (PMID 28946194)
- esculetin inhibits the reaction [[[Streptozocin co-treated with Dietary Fats] results in increased histone H2B conserved C-terminal lysine ubiquitination] which binds to CCL2 promoter], in Aorta, Thoracic (PMID 28946194)
- esculetin inhibits the reaction [[[Streptozocin co-treated with Dietary Fats] results in increased histone H2B conserved C-terminal lysine ubiquitination] which binds to TGFB1 promoter], in Aorta, Thoracic (PMID 28946194)
- [Streptozocin co-treated with Dietary Fats] results in increased histone H2B conserved C-terminal lysine ubiquitination, in Aorta, Thoracic (PMID 28946194)
- [[Streptozocin co-treated with Dietary Fats] results in increased histone H2B conserved C-terminal lysine ubiquitination] which binds to CCL2 promoter, in Aorta, Thoracic (PMID 28946194)
- [[Streptozocin co-treated with Dietary Fats] results in increased histone H2B conserved C-terminal lysine ubiquitination] which binds to TGFB1 promoter, in Aorta, Thoracic (PMID 28946194)
- Butyric Acid inhibits the reaction [[Dietary Fats co-treated with Streptozocin] results in decreased histone H3 acetylation], in Liver (PMID 27270450)
- [Dietary Fats co-treated with Streptozocin] results in decreased histone H3 acetylation, in Liver (PMID 27270450)
- Metformin inhibits the reaction [[Dietary Fats co-treated with Streptozocin] results in decreased histone H3 acetylation], in Liver (PMID 27270450)
- Streptozocin results in increased histone H3-K4 monomethylation, in Kidney Glomerulus (PMID 27652271)
- Streptozocin results in increased histone H3-K4 trimethylation, in Kidney Glomerulus (PMID 27652271)
- Resveratrol inhibits the reaction [Streptozocin results in increased hydrogen peroxide biosynthetic process], in Liver (PMID 25905778)
- Streptozocin results in increased hydrogen peroxide biosynthetic process, in Liver (PMID 25905778)
- Streptozocin affects hydrogen peroxide metabolic process, in Kidney (PMID 34039237)
- [Streptozocin affects hydrogen peroxide metabolic process] which results in increased abundance of Hydrogen Peroxide, in Kidney (PMID 34039237)
- Dimethyl Fumarate inhibits the reaction [[Streptozocin co-treated with Dietary Fats] results in increased inflammatory response], in Liver (PMID 36999408)
- Flavonoids inhibits the reaction [Streptozocin results in decreased inflammatory response], in Testis (PMID 31696645)
- [Glyburide co-treated with Dimethyl Fumarate] inhibits the reaction [[Streptozocin co-treated with Dietary Fats] results in increased inflammatory response], in Liver (PMID 36999408)
- Glyburide inhibits the reaction [[Streptozocin co-treated with Dietary Fats] results in increased inflammatory response], in Liver (PMID 36999408)
- Glyburide inhibits the reaction [Streptozocin results in increased inflammatory response], in Pancreas (PMID 33724628)
- Metformin inhibits the reaction [[Streptozocin co-treated with Coconut Oil co-treated with Cholesterol] results in increased inflammatory response], in Liver (PMID 31877369)
- Metformin inhibits the reaction [[Streptozocin co-treated with Dietary Fats] results in increased inflammatory response], in Liver (PMID 36999408)
- piperlongumine inhibits the reaction [Streptozocin results in increased inflammatory response], in Pancreas (PMID 33724628)
- Plant Extracts inhibits the reaction [[Streptozocin co-treated with Coconut Oil co-treated with Cholesterol] results in increased inflammatory response], in Liver (PMID 31877369)
- [Streptozocin co-treated with Coconut Oil co-treated with Cholesterol] results in increased inflammatory response, in Liver (PMID 31877369)
- [Streptozocin co-treated with Dietary Fats] results in increased inflammatory response, in Liver (PMID 36999408)
- Streptozocin results in increased inflammatory response, in Testis (PMID 31696645)
- Streptozocin results in increased inflammatory response, in Pancreas (PMID 33724628)
- [Butyric Acid co-treated with Dietary Fiber] inhibits the reaction [Streptozocin results in decreased lactase activity], in Kidney (PMID 12428451)
- Butyric Acid inhibits the reaction [Streptozocin results in decreased lactase activity], in Kidney (PMID 12428451)
- Dietary Fiber inhibits the reaction [Streptozocin results in decreased lactase activity], in Kidney (PMID 12428451)
- Streptozocin results in decreased lactase activity, in Kidney (PMID 12428451)
- N-(oxo-5,6-dihydrophenanthridin-2-yl)-N,N-dimethylacetamide hydrochloride inhibits the reaction [Streptozocin results in increased lactate biosynthetic process], in Sciatic Nerve (PMID 15298348)
- N-(oxo-5,6-dihydrophenanthridin-2-yl)-N,N-dimethylacetamide hydrochloride inhibits the reaction [[Streptozocin results in increased lactate biosynthetic process] which results in increased abundance of Lactic Acid], in Sciatic Nerve (PMID 15298348)
- Streptozocin results in increased lactate biosynthetic process, in Sciatic Nerve (PMID 15298348)
- [Streptozocin results in increased lactate biosynthetic process] which results in increased abundance of Lactic Acid, in Sciatic Nerve (PMID 15298348)
- Acetates inhibits the reaction [[Streptozocin co-treated with Fructose] results in increased lactate dehydrogenase activity], in Plasma (PMID 34656705)
- crocin inhibits the reaction [Streptozocin results in increased lactate dehydrogenase activity], in Serum (PMID 29409856)
- Flavonoids inhibits the reaction [Streptozocin results in decreased lactate dehydrogenase activity], in Testis (PMID 31696645)
- [Hesperidin co-treated with 2-chloro-5-nitrobenzanilide] inhibits the reaction [[Streptozocin co-treated with Isoproterenol] affects lactate dehydrogenase activity], in Myocardium (PMID 24954035)
- Hesperidin inhibits the reaction [[Streptozocin co-treated with Isoproterenol] affects lactate dehydrogenase activity], in Myocardium (PMID 24954035)
- [Streptozocin co-treated with Dietary Fats] results in increased lactate dehydrogenase activity, in Serum (PMID 37054934)
- [Streptozocin co-treated with Fructose] results in increased lactate dehydrogenase activity, in Plasma (PMID 34656705)
- [Streptozocin co-treated with Isoproterenol] affects lactate dehydrogenase activity, in Myocardium (PMID 24954035)
- Streptozocin results in decreased lactate dehydrogenase activity, in Testis (PMID 31696645)
- Streptozocin results in increased lactate dehydrogenase activity, in Serum (PMID 29409856)
- Streptozocin results in increased lactate dehydrogenase activity, in Brain (PMID 37354076)
- Streptozocin results in increased lactate dehydrogenase activity, in Cerebellum (PMID 37354076)
- Streptozocin results in increased lactate dehydrogenase activity, in Heart (PMID 32812462)
- Acetates inhibits the reaction [[[Streptozocin co-treated with Fructose] affects lactate metabolic process] which results in increased abundance of Lactic Acid], in Plasma (PMID 34656705)
- Resveratrol inhibits the reaction [Streptozocin affects lactate metabolic process] (PMID 25050809)
- Streptozocin affects lactate metabolic process (PMID 25050809)
- [Streptozocin co-treated with Fructose] affects lactate metabolic process, in Plasma (PMID 34656705)
- [[Streptozocin co-treated with Fructose] affects lactate metabolic process] which results in increased abundance of Lactic Acid, in Plasma (PMID 34656705)
- caryophyllene inhibits the reaction [Streptozocin results in decreased L-ascorbic acid biosynthetic process], in Pancreas (PMID 26748309)
- Glyburide inhibits the reaction [Streptozocin results in decreased L-ascorbic acid biosynthetic process], in Pancreas (PMID 26748309)
- Glyburide inhibits the reaction [Streptozocin results in decreased L-ascorbic acid biosynthetic process], in Liver (PMID 30817903)
- Glyburide inhibits the reaction [Streptozocin results in decreased L-ascorbic acid biosynthetic process], in Kidney (PMID 30817903)
- Glyburide inhibits the reaction [Streptozocin results in decreased L-ascorbic acid biosynthetic process], in Plasma (PMID 30817903)
- isoquercitrin inhibits the reaction [Streptozocin results in decreased L-ascorbic acid biosynthetic process], in Liver (PMID 30817903)
- isoquercitrin inhibits the reaction [Streptozocin results in decreased L-ascorbic acid biosynthetic process], in Kidney (PMID 30817903)
- isoquercitrin inhibits the reaction [Streptozocin results in decreased L-ascorbic acid biosynthetic process], in Plasma (PMID 30817903)
- Streptozocin results in decreased L-ascorbic acid biosynthetic process, in Pancreas (PMID 26748309)
- Streptozocin results in decreased L-ascorbic acid biosynthetic process, in Liver (PMID 30817903)
- Streptozocin results in decreased L-ascorbic acid biosynthetic process, in Kidney (PMID 30817903)
- Streptozocin results in decreased L-ascorbic acid biosynthetic process, in Plasma (PMID 30817903)
- Streptozocin results in decreased L-ascorbic acid biosynthetic process, in Intestine, Small (PMID 31009641)
- Zinc inhibits the reaction [Streptozocin results in decreased L-ascorbic acid biosynthetic process], in Intestine, Small (PMID 31009641)
- 2-hydroxy-4-methoxy benzoic acid inhibits the reaction [Streptozocin affects L-ascorbic acid metabolic process], in Plasma (PMID 23716880)
- 2-hydroxy-4-methoxy benzoic acid inhibits the reaction [[Streptozocin affects L-ascorbic acid metabolic process] which results in decreased abundance of Ascorbic Acid], in Plasma (PMID 23716880)
- asiatic acid inhibits the reaction [[Streptozocin affects L-ascorbic acid metabolic process] which results in decreased abundance of Ascorbic Acid], in Plasma (PMID 26286522)
- Glyburide inhibits the reaction [Streptozocin affects L-ascorbic acid metabolic process], in Plasma (PMID 23716880)
- Glyburide inhibits the reaction [[Streptozocin affects L-ascorbic acid metabolic process] which results in decreased abundance of Ascorbic Acid], in Plasma (PMID 23716880, 26286522, 33724628)
- piperlongumine inhibits the reaction [[Streptozocin affects L-ascorbic acid metabolic process] which results in decreased abundance of Ascorbic Acid], in Plasma (PMID 33724628)
- Streptozocin affects L-ascorbic acid metabolic process, in Plasma (PMID 23716880, 26286522, 33724628)
- [Streptozocin affects L-ascorbic acid metabolic process] which results in decreased abundance of Ascorbic Acid, in Plasma (PMID 23716880, 26286522, 33724628)
- [Dietary Fats co-treated with Streptozocin] results in increased L-aspartate:2-oxoglutarate aminotransferase activity, in Serum (PMID 29614383, 31100278, 36169646)
- Ficusin inhibits the reaction [[Streptozocin co-treated with Dietary Fats] results in increased L-aspartate:2-oxoglutarate aminotransferase activity], in Liver (PMID 27350165)
- Fungal Polysaccharides inhibits the reaction [[Dietary Fats co-treated with Streptozocin] results in increased L-aspartate:2-oxoglutarate aminotransferase activity], in Serum (PMID 31100278)
- Glyburide inhibits the reaction [Streptozocin results in increased L-aspartate:2-oxoglutarate aminotransferase activity], in Serum (PMID 29223569)
- mangiferin inhibits the reaction [Streptozocin results in increased L-aspartate:2-oxoglutarate aminotransferase activity], in Serum (PMID 29223569)
- Metformin inhibits the reaction [[Dietary Fats co-treated with Streptozocin] results in increased L-aspartate:2-oxoglutarate aminotransferase activity], in Serum (PMID 29614383)
- naringenin inhibits the reaction [Streptozocin results in increased L-aspartate:2-oxoglutarate aminotransferase activity], in Serum (PMID 29223569)
- nerolidol inhibits the reaction [[Dietary Fats co-treated with Streptozocin] results in increased L-aspartate:2-oxoglutarate aminotransferase activity], in Serum (PMID 36169646)
- Pioglitazone inhibits the reaction [[Streptozocin co-treated with Dietary Fats] results in increased L-aspartate:2-oxoglutarate aminotransferase activity], in Liver (PMID 27350165)
- Plant Extracts inhibits the reaction [[Dietary Fats co-treated with Streptozocin] results in increased L-aspartate:2-oxoglutarate aminotransferase activity], in Serum (PMID 29614383)
- [Streptozocin co-treated with Dietary Fats] results in increased L-aspartate:2-oxoglutarate aminotransferase activity, in Liver (PMID 27350165)
- [Streptozocin co-treated with Dietary Fats] results in increased L-aspartate:2-oxoglutarate aminotransferase activity, in Serum (PMID 37054934)
- Streptozocin results in increased L-aspartate:2-oxoglutarate aminotransferase activity, in Serum (PMID 29223569, 30144451, 36627075)
- Streptozocin results in increased L-aspartate:2-oxoglutarate aminotransferase activity, in Heart (PMID 32812462)
- Tribulus extract inhibits the reaction [Streptozocin results in increased L-aspartate:2-oxoglutarate aminotransferase activity], in Serum (PMID 36627075)
- Plant Extracts inhibits the reaction [Streptozocin results in decreased learning] (PMID 25037167)
- Streptozocin results in decreased learning (PMID 25037167)
- chebulagic acid inhibits the reaction [[Dietary Fats co-treated with Streptozocin] results in increased leukocyte migration involved in inflammatory response], in Liver (PMID 34470562)
- crocin inhibits the reaction [Streptozocin results in increased leukocyte migration involved in inflammatory response], in Kidney (PMID 29409856)
- dapagliflozin inhibits the reaction [[Dietary Fats co-treated with Streptozocin] results in increased leukocyte migration involved in inflammatory response], in Heart (PMID 34391751)
- [Dietary Fats co-treated with Streptozocin] affects the reaction [Ovalbumin results in increased leukocyte migration involved in inflammatory response], in Lung (PMID 36547818)
- [Dietary Fats co-treated with Streptozocin] results in increased leukocyte migration involved in inflammatory response, in Heart (PMID 34391751)
- [Dietary Fats co-treated with Streptozocin] results in increased leukocyte migration involved in inflammatory response, in Liver (PMID 34470562)
- hesperetin inhibits the reaction [[Streptozocin co-treated with Dietary Fats] affects leukocyte migration involved in inflammatory response], in Kidney (PMID 34922902)
- Metformin affects the reaction [[Dietary Fats co-treated with Streptozocin] affects the reaction [Ovalbumin results in increased leukocyte migration involved in inflammatory response]], in Lung (PMID 36547818)
- nifuroxazide inhibits the reaction [Streptozocin results in increased leukocyte migration involved in inflammatory response], in Kidney (PMID 29291386)
- Plant Extracts inhibits the reaction [[Streptozocin co-treated with Dietary Fats] affects leukocyte migration involved in inflammatory response], in Kidney (PMID 34922902)
- Quercetin inhibits the reaction [[Streptozocin co-treated with Dietary Fats] affects leukocyte migration involved in inflammatory response], in Kidney (PMID 34922902)
- [Streptozocin co-treated with Dietary Fats] affects leukocyte migration involved in inflammatory response, in Kidney (PMID 34922902)
- [Streptozocin co-treated with Sodium Glutamate] results in increased leukocyte migration involved in inflammatory response, in Pancreas (PMID 38084638)
- Streptozocin results in increased leukocyte migration involved in inflammatory response, in Kidney (PMID 29291386, 29409856)
- Streptozocin results in increased leukocyte migration involved in inflammatory response, in Liver (PMID 33817209)
- Streptozocin affects Leydig cell differentiation, in Testis (PMID 32233808)
- Streptozocin inhibits the reaction [INS1 protein results in increased lipid biosynthetic process], in Hepatocytes, Cells, Cultured (PMID 6337899)
- 4-methyl-2-((2-methylbenzyl) amino)-1,3-thiazole-5-carboxylic acid inhibits the reaction [[Streptozocin affects lipid catabolic process] which results in increased abundance of Malondialdehyde], in Pancreas (PMID 29233026)
- 7,3'-dihydroxy-4'-methoxyisoflavone inhibits the reaction [[[Dietary Fats co-treated with Streptozocin] results in increased lipid catabolic process] which results in increased abundance of Malondialdehyde], in Kidney (PMID 31726037)
- Acetates inhibits the reaction [[[Streptozocin co-treated with Fructose] affects lipid catabolic process] which results in increased abundance of Malondialdehyde], in Plasma (PMID 34656705)
- Acetates inhibits the reaction [[[Streptozocin co-treated with Fructose] affects lipid catabolic process] which results in increased abundance of Malondialdehyde], in Hypothalamus (PMID 34656705)
- Acetates inhibits the reaction [[[Streptozocin co-treated with Fructose] affects lipid catabolic process] which results in increased abundance of Malondialdehyde], in Pituitary Gland (PMID 34656705)
- Acetates inhibits the reaction [[[Streptozocin co-treated with Fructose] affects lipid catabolic process] which results in increased abundance of Malondialdehyde], in Ovary (PMID 34656705)
- allyl isothiocyanate inhibits the reaction [Streptozocin promotes the reaction [Dietary Fats results in increased lipid catabolic process]], in Serum (PMID 30927557)
- allyl isothiocyanate inhibits the reaction [Streptozocin promotes the reaction [Dietary Fats results in increased lipid catabolic process]], in Liver (PMID 30927557)
- baicalin inhibits the reaction [[Streptozocin affects lipid catabolic process] which results in increased abundance of Malondialdehyde], in Skin (PMID 34414639)
- caryophyllene inhibits the reaction [Streptozocin results in increased lipid catabolic process], in Pancreas (PMID 26748309)
- caryophyllene inhibits the reaction [Streptozocin results in increased lipid catabolic process], in Plasma (PMID 26748309)
- cobaltiprotoporphyrin inhibits the reaction [Streptozocin results in increased lipid catabolic process], in Heart (PMID 22675305)
- crocin inhibits the reaction [Streptozocin results in increased lipid catabolic process], in Kidney (PMID 29409856)
- Curcumin inhibits the reaction [Streptozocin results in increased lipid catabolic process], in Pancreas (PMID 25541178)
- [Dietary Fats co-treated with Streptozocin] affects lipid catabolic process, in Ganglia, Spinal (PMID 35702883)
- [[Dietary Fats co-treated with Streptozocin] affects lipid catabolic process] which results in increased abundance of Malondialdehyde, in Ganglia, Spinal (PMID 35702883)
- [Dietary Fats co-treated with Streptozocin co-treated with Plant Extracts] affects lipid catabolic process, in Liver (PMID 21439094)
- [Dietary Fats co-treated with Streptozocin co-treated with Quercetin] affects lipid catabolic process, in Liver (PMID 21439094)
- [Dietary Fats co-treated with Streptozocin] results in increased lipid catabolic process, in Liver (PMID 31100278)
- [Dietary Fats co-treated with Streptozocin] results in increased lipid catabolic process, in Heart (PMID 27488359)
- [Dietary Fats co-treated with Streptozocin] results in increased lipid catabolic process, in Kidney (PMID 31726037)
- [[Dietary Fats co-treated with Streptozocin] results in increased lipid catabolic process] which results in increased abundance of Malondialdehyde, in Kidney (PMID 31726037)
- diphenyldiselenide inhibits the reaction [[Streptozocin affects lipid catabolic process] which results in increased abundance of Malondialdehyde], in Kidney (PMID 33639173)
- diphenyldiselenide inhibits the reaction [[Streptozocin affects lipid catabolic process] which results in increased abundance of Malondialdehyde], in Serum (PMID 33639173)
- Dronabinol inhibits the reaction [[Streptozocin affects lipid catabolic process] which results in increased abundance of Malondialdehyde], in Serum (PMID 29181404)
- ferulic acid analog inhibits the reaction [Streptozocin results in increased lipid catabolic process], in Hippocampus, Mitochondria (PMID 31029786)
- Flavonoids inhibits the reaction [[Streptozocin affects lipid catabolic process] which results in increased abundance of Malondialdehyde], in Testis (PMID 31696645)
- Fungal Polysaccharides inhibits the reaction [[Dietary Fats co-treated with Streptozocin] results in increased lipid catabolic process], in Serum (PMID 31100278)
- Gallic Acid inhibits the reaction [[Streptozocin co-treated with Dietary Fats] results in increased lipid catabolic process], in Kidney (PMID 26341651)
- Gallic Acid inhibits the reaction [Streptozocin results in increased lipid catabolic process], in Kidney (PMID 29331653)
- Glyburide inhibits the reaction [[Streptozocin affects lipid catabolic process] which results in increased abundance of Lipid Peroxides], in Plasma (PMID 33724628)
- Glyburide inhibits the reaction [[Streptozocin affects lipid catabolic process] which results in increased abundance of Lipid Peroxides], in Pancreas (PMID 33724628)
- Glyburide inhibits the reaction [[Streptozocin affects lipid catabolic process] which results in increased abundance of Thiobarbituric Acid Reactive Substances], in Plasma (PMID 33724628)
- Glyburide inhibits the reaction [[Streptozocin affects lipid catabolic process] which results in increased abundance of Thiobarbituric Acid Reactive Substances], in Pancreas (PMID 33724628)
- Glyburide inhibits the reaction [Streptozocin results in increased lipid catabolic process], in Plasma (PMID 26748309)
- Glyburide inhibits the reaction [Streptozocin results in increased lipid catabolic process], in Pancreas (PMID 26748309, 29223569, 30817903)
- Glyburide inhibits the reaction [Streptozocin results in increased lipid catabolic process], in Liver (PMID 30817903)
- Glyburide inhibits the reaction [Streptozocin results in increased lipid catabolic process], in Kidney (PMID 30817903)
- Imatinib Mesylate inhibits the reaction [[Streptozocin affects lipid catabolic process] which results in increased abundance of Malondialdehyde], in Pancreas (PMID 32710900)
- INS1 protein inhibits the reaction [Streptozocin results in increased lipid catabolic process], in Adipose Tissue, Brown (PMID 3277624)
- isoquercitrin inhibits the reaction [Streptozocin results in increased lipid catabolic process], in Liver (PMID 30817903)
- isoquercitrin inhibits the reaction [Streptozocin results in increased lipid catabolic process], in Kidney (PMID 30817903)
- isoquercitrin inhibits the reaction [Streptozocin results in increased lipid catabolic process], in Pancreas (PMID 30817903)
- Losartan inhibits the reaction [Streptozocin results in increased lipid catabolic process], in Lens, Crystalline (PMID 30958922)
- mangiferin inhibits the reaction [Streptozocin results in increased lipid catabolic process], in Pancreas (PMID 29223569)
- Melatonin inhibits the reaction [[Streptozocin affects lipid catabolic process] which results in increased abundance of Malondialdehyde], in Brain (PMID 31833155)
- Melatonin metabolite inhibits the reaction [[Streptozocin affects lipid catabolic process] which results in increased abundance of Malondialdehyde], in Brain (PMID 31833155)
- Metformin inhibits the reaction [[Streptozocin affects lipid catabolic process] which results in increased abundance of Malondialdehyde], in Kidney (PMID 33639173)
- Metformin inhibits the reaction [[Streptozocin affects lipid catabolic process] which results in increased abundance of Malondialdehyde], in Serum (PMID 33639173)
- Metformin inhibits the reaction [Streptozocin results in increased lipid catabolic process], in Lens, Crystalline (PMID 30958922)
- myrsinoic acid B inhibits the reaction [[Streptozocin affects lipid catabolic process] which results in increased abundance of Lipid Peroxides], in Hippocampus (PMID 34352274)
- myrtenol inhibits the reaction [[Streptozocin affects lipid catabolic process] which results in increased abundance of Malondialdehyde], in Liver (PMID 34477272)
- N-acetyl-N-formyl-5-methoxykynurenamine inhibits the reaction [[Streptozocin affects lipid catabolic process] which results in increased abundance of Malondialdehyde], in Brain (PMID 31833155)
- naringenin inhibits the reaction [Streptozocin results in increased lipid catabolic process], in Pancreas (PMID 29223569)
- palbinone inhibits the reaction [[Streptozocin affects lipid catabolic process] which results in increased abundance of Malondialdehyde], in Retina (PMID 32202043)
- pimagedine inhibits the reaction [Streptozocin results in increased lipid catabolic process], in Kidney (PMID 22116744)
- Pioglitazone inhibits the reaction [[Streptozocin affects lipid catabolic process] which results in increased abundance of Malondialdehyde], in Pancreas (PMID 29233026)
- Pioglitazone inhibits the reaction [[Streptozocin co-treated with Niacinamide] results in increased lipid catabolic process], in Liver (PMID 29247773)
- piperlongumine inhibits the reaction [[Streptozocin affects lipid catabolic process] which results in increased abundance of Lipid Peroxides], in Plasma (PMID 33724628)
- piperlongumine inhibits the reaction [[Streptozocin affects lipid catabolic process] which results in increased abundance of Lipid Peroxides], in Pancreas (PMID 33724628)
- piperlongumine inhibits the reaction [[Streptozocin affects lipid catabolic process] which results in increased abundance of Thiobarbituric Acid Reactive Substances], in Plasma (PMID 33724628)
- piperlongumine inhibits the reaction [[Streptozocin affects lipid catabolic process] which results in increased abundance of Thiobarbituric Acid Reactive Substances], in Pancreas (PMID 33724628)
- Plant Extracts inhibits the reaction [Streptozocin results in increased lipid catabolic process], in Pancreas, Cell Line (PMID 21799698)
- [Plant Preparations co-treated with Minerals co-treated with ferric oxide co-treated with Zinc Oxide] inhibits the reaction [Streptozocin results in increased lipid catabolic process], in Kidney (PMID 22116744)
- Quercetin inhibits the reaction [Streptozocin results in decreased lipid catabolic process], in Penis (PMID 21664865)
- Quercetin inhibits the reaction [Streptozocin results in increased lipid catabolic process], in Aorta (PMID 26690102)
- Quercetin inhibits the reaction [Streptozocin results in increased lipid catabolic process], in Kidney (PMID 15053821)
- Quercetin promotes the reaction [Streptozocin results in increased lipid catabolic process], in Liver (PMID 11424224)
- repaglinide analog inhibits the reaction [[[Dietary Fats co-treated with Streptozocin] affects lipid catabolic process] which results in increased abundance of Malondialdehyde], in Ganglia, Spinal (PMID 35702883)
- repaglinide inhibits the reaction [[[Dietary Fats co-treated with Streptozocin] affects lipid catabolic process] which results in increased abundance of Malondialdehyde], in Ganglia, Spinal (PMID 35702883)
- Resveratrol inhibits the reaction [[Streptozocin co-treated with Niacinamide] results in increased lipid catabolic process], in Blood (PMID 23406761)
- Resveratrol inhibits the reaction [[Streptozocin co-treated with Niacinamide] results in increased lipid catabolic process], in Retina (PMID 23406761)
- Resveratrol inhibits the reaction [Streptozocin results in increased lipid catabolic process], in Liver (PMID 25905778)
- Resveratrol inhibits the reaction [Streptozocin results in increased lipid catabolic process], in Testis (PMID 26499206)
- rhapontin inhibits the reaction [[Streptozocin affects lipid catabolic process] which results in increased abundance of Malondialdehyde], in Retina (PMID 32662907)
- Rosiglitazone inhibits the reaction [[[Streptozocin co-treated with Dietary Fats] affects lipid catabolic process] which results in increased abundance of Malondialdehyde], in Kidney (PMID 29441829)
- Saponins inhibits the reaction [[Streptozocin co-treated with Niacinamide] results in increased lipid catabolic process], in Liver (PMID 29247773)
- sodium arsenate promotes the reaction [Streptozocin results in increased lipid catabolic process], in Liver (PMID 30144451)
